TBC1D22B
Organism: Homo sapiens
Identifier: Q9NU19
Protein name: TBC1 domain family member 22B

Regulation collected from pathway and interaction resources:
- AR (Androgen receptor) regulates transcription of TBC1D22B [HTRIdb; PMID 20610535]
- FOXP3 (Forkhead box protein P3) regulates transcription of TBC1D22B [HTRIdb; PMID 20554955]
- Binding partners, no direction known: ACBD3 [HINT, IntAct; PMID 23572552, 33961781]; HSD17B14 [HuRI, IntAct; PMID 25416956, 29892012, 32296183]; IKZF3 [HuRI, IntAct; PMID 25416956, 29892012, 31515488, 32296183]; MTUS2 [HuRI, IntAct; PMID 30886144, 32296183]; TACC3 [HuRI, IntAct; PMID 25416956, 29892012, 32296183]; TRIM23 [HuRI, InnateDB, IntAct; PMID 25416956, 29892012, 31515488, 32296183]; VPS52 [HuRI, IntAct; PMID 25416956, 29892012, 32296183]

Intercellular roles and location: intracellular